Organism: Leptospira interrogans serogroup Icterohaemorrhagiae serovar Lai (strain 56601)

Member: Apolipoprotein N-acyltransferase 1, gene lnt1 (LA_1124), UniProt Q8F724, EC 2.3.1.269
  N-terminal S-1,2-diacyl-sn-glyceryl-L-cysteinyl-[lipoprotein] + a glycerophospholipid = N-acyl-S-1,2-diacyl-sn-glyceryl-L-cysteinyl-[lipoprotein] + a 2-acyl-sn-glycero-3-phospholipid + H(+) [RHEA:48228]
  Location: Cell inner membrane; Multi-pass membrane protein
  Function: Catalyzes the phospholipid dependent N-acylation of the N-terminal cysteine of apolipoprotein, the last step in lipoprotein maturation.
  Evidence for the pathway: by sequence model
Member: Apolipoprotein N-acyltransferase 2, gene lnt2 (LA_4078), UniProt Q8EYY4, EC 2.3.1.269
  N-terminal S-1,2-diacyl-sn-glyceryl-L-cysteinyl-[lipoprotein] + a glycerophospholipid = N-acyl-S-1,2-diacyl-sn-glyceryl-L-cysteinyl-[lipoprotein] + a 2-acyl-sn-glycero-3-phospholipid + H(+) [RHEA:48228]
  Location: Cell inner membrane; Multi-pass membrane protein
  Evidence for the pathway: by sequence model

Pathway: lipoprotein biosynthesis (N-acyl transfer) (protein modification) in Leptospira interrogans serogroup Icterohaemorrhagiae serovar Lai (strain 56601).
